D-threitol degradation (MetaCyc pathway; reactions matched in BKMS-react)

1. D-threitol + NAD+ = D-erythrulose + NADH + H+
   enzyme: L-iditol 2-dehydrogenase (EC 1.1.1.14) [Homo sapiens SORD; Mus musculus Sord; Bacillus subtilis subsp. subtilis str. 168 gutB]; erythrulose reductase (EC 1.1.1.162); D-threitol dehydrogenase (NAD+) (EC 1.1.1.403)
   note: natural substrates
   ids: MetaCyc ERYTHRULOSE-REDUCTASE-RXN; SABIO-RK 11681; BRENDA BR51644
2. ATP + D-erythrulose = ADP + D-erythrulose 4-phosphate
   enzyme: D-erythrulose 4-kinase (EC 2.7.1.210)
   note: natural substrates
   ids: MetaCyc RXN-17761; BRENDA BR51713
3. D-erythrulose 4-phosphate = D-erythrose 4-phosphate
   enzyme: ribulose-phosphate 3-epimerase (EC 5.1.3.1) [Homo sapiens RPEL1, RPE; Mus musculus Rpe; Saccharomyces cerevisiae S288C RPE1; Escherichia coli K-12 rpe; Arabidopsis thaliana RPE; Bacillus subtilis subsp. subtilis str. 168 rpe]; D-erythrulose 4-phosphate isomerase (EC 5.3.1.34)
   note: natural substrates
   ids: MetaCyc RXN-17762; BRENDA BR51726
Gene names in square brackets are Swiss-Prot proteins with that EC number.